Type: synthetic organic

Targets:
1. β1-adrenoceptor [Adrb1] (antagonist; pKd 8.4; rat; PMID 28400472)
2. β1-adrenoceptor [ADRB1] (antagonist, selective; pKi 8.2-9.0; human; PMID 28400472, 41485077)
3. β2-adrenoceptor [ADRB2] (antagonist; pKi 5.3-5.6; human; PMID 28400472, 41485077)
4. β2-adrenoceptor [Adrb2] (antagonist; pKi 4.9; rat; PMID 28400472)
5. β3-adrenoceptor [ADRB3] (antagonist; pKi 5.7; human; PMID 28400472)

Ligand: NDD-825